# 2-Formyloxymethylclavam
KEGG compound C17356

Properties
- Formula: C7H9NO4
- Exact mass: 171.0532
- Mol weight: 171.1507

Cross-references
- PubChem: 96023709
- ChEBI: 81025
